Organism: Rattus norvegicus
Assembly: Heterotetramer

Components:
1. Grik1 (Glutamate receptor ionotropic, kainate 1, UniProt P22756), 1 copy
2. Grik2 (Glutamate receptor ionotropic, kainate 2, UniProt P42260), 1 copy
3. Grik3 (Glutamate receptor ionotropic, kainate 3, UniProt P42264), 1 copy
4. Grik5 (Glutamate receptor ionotropic, kainate 5, UniProt Q63273), 1 copy

Evidence: physical interaction evidence used in manual assertion (ECO:0000353); intact:EBI-48421500
References: PMID 34706237

Complex: GluK1-GluK2-GluK3-GluK5 glutamate ionotropic kainate-type receptor complex
Complex Portal accession: CPX-8610
Also called: GRIK1/2/3/5 receptor complex; GluK1/K2/K3/K5 receptor complex; KAR receptor complex; Glutamate receptor complex

An ionotropic glutamate receptor which localizes either post-synaptically to drive synaptic depolarization or pre-synaptically to regulate neurotransmitter release. Belonging to the kainate-type glutamate receptors (KARs) sub-family, GluKs are ligand-gated cation channels activated by the neurotransmitter l-glutamate. GluKs play complex roles in neural development and CNS function.

Properties: Binding to L-glutamate results in a conformational change which leads to the opening of the cation channel. This causes the conversion of a chemical signal into an electrical impulse and an influx of calcium and sodium ions, leading to membrane depolarization. The receptor then desensitizes rapidly and enters a transient inactive state, characterized by the presence of the bound agonist. GluK5 is an obligate heterotetramer which requires GluKs1-3 to reach the neuronal surface. Possible GluK1/K2/K3/K5 tetramer formations include: GluK3/K1/K2/K5, GluK1/K3/K2/K5, GluK3/K2/K1/K5, GluK2/K1/K3/K5 and GluK5/K3/K1/K2.

Gene Ontology: glutamate receptor signaling pathway (GO:0007215); kainate selective glutamate receptor activity (GO:0015277); glutamate binding (GO:0016595); kainate selective glutamate receptor complex (GO:0032983); glutamatergic synapse (GO:0098978)